Y14-Magoh complex

Organism: Homo sapiens

Subunits:
Protein mago nashi homolog (MAGOH, UniProt P61326). Core component of the splicing-dependent multiprotein exon junction complex (EJC) deposited at splice junctions on mRNAs. The EJC is a dynamic structure consisting of core proteins and several peripheral nuclear and cytoplasmic associated factors that join the complex only transiently either during EJC assembly or during subsequent mRNA metabolism. The EJC marks the position of the exon-exon junction in the mature mRNA for the gene expression machinery and the core components remain bound to spliced mRNAs throughout all stages of mRNA metabolism thereby influencing downstream processes including nuclear mRNA export, subcellular mRNA localization, translation efficiency and nonsense-mediated mRNA decay (NMD). The MAGOH-RBM8A heterodimer inhibits the ATPase activity of EIF4A3, thereby trapping the ATP-bound EJC core onto spliced mRNA in a stable conformation. The MAGOH-RBM8A heterodimer interacts with the EJC key regulator WIBG/PYM leading to EJC disassembly in the cytoplasm and translation enhancement of EJC-bearing spliced mRNAs by recruiting them to the ribosomal 48S preinitiation complex. Involved in the splicing modulation of BCL2L1/Bcl-X (and probably other apoptotic genes); specifically inhibits formation of proapoptotic isoforms such as Bcl-X(S); the function is different from the established EJC assembly.
RNA-binding protein 8A (RBM8A, UniProt Q9Y5S9). Core component of the splicing-dependent multiprotein exon junction complex (EJC) deposited at splice junctions on mRNAs. The EJC is a dynamic structure consisting of core proteins and several peripheral nuclear and cytoplasmic associated factors that join the complex only transiently either during EJC assembly or during subsequent mRNA metabolism. The EJC marks the position of the exon-exon junction in the mature mRNA for the gene expression machinery and the core components remain bound to spliced mRNAs throughout all stages of mRNA metabolism thereby influencing downstream processes including nuclear mRNA export, subcellular mRNA localization, translation efficiency and nonsense-mediated mRNA decay (NMD). The MAGOH-RBM8A heterodimer inhibits the ATPase activity of EIF4A3, thereby trapping the ATP-bound EJC core onto spliced mRNA in a stable conformation. The MAGOH-RBM8A heterodimer interacts with the EJC key regulator WIBG/PYM leading to EJC disassembly in the cytoplasm and translation enhancement of EJC-bearing spliced mRNAs by recruiting them to the ribosomal 48S preinitiation complex. Its removal from cytoplasmic mRNAs requires translation initiation from EJC-bearing spliced mRNAs. Associates preferentially with mRNAs produced by splicing. Does not interact with pre-mRNAs, introns, or mRNAs produced from intronless cDNAs. Associates with both nuclear mRNAs and newly exported cytoplasmic mRNAs. The MAGOH-RBM8A heterodimer is a component of the nonsense mediated decay (NMD) pathway. Involved in the splicing modulation of BCL2L1/Bcl-X (and probably other apoptotic genes); specifically inhibits formation of proapoptotic isoforms such as Bcl-X(S); the function is different from the established EJC assembly.